Schematic view of sex determination
Wnt Signaling in Ovarian Cancer Stemness, EMT, and Therapy Resistance. Miriam Teeuwssen, et al. J Clin Med. 2019 Oct;8(10):1658. PMC6832489, F2

Schematic view of sex determination. In the undifferentiated gonad both Wnt4 and RSPO1 (R-spondin 1) are important regulators in particular for the proliferation of the coelomic epithelium. In XX gonads, expression of Wnt4, and RSPO1 leads to ovarian differentiation and oogenesis as they suppress Sox9 expression, stimulate granulosa cell differentiation, and promote female sexual development by sustaining Müllerian duct differentiation. In XY gonads male reproductive organs are determined by the expression of sex-determining region Y (SRY) together with Splicing factor 1 (SF1) leading to upregulation of Sox9 gene expression. In addition, Fibroblast Growth Factor 9 (FGF9), Wilms Tumor 1 (WT1), and Zinc Finger 3 (ZNFR3) inhibit the pro-ovarian Wnt signaling pathway. Also, anti-Müllerian hormone (AMH) prevents the development of the Müllerian duct into female reproductive organs.

Automatic matches of the figure's words to Homo sapiens gene names (unchecked): WNT4, RSPO1, SOX9, SRY, SF1, WT1, FGF9, AMH
